Pathway: polypeptide chain elongation
Organism: Acidovorax sp. (strain JS42)

Class: Protein biosynthesis

Member: Elongation factor P, gene efp (Ajs_2875), UniProt A1W9U1
  Location: Cytoplasm
  Function: Involved in peptide bond synthesis. Stimulates efficient translation and peptide-bond synthesis on native or reconstituted 70S ribosomes in vitro. Probably functions indirectly by altering the affinity of the ribosome for aminoacyl-tRNA, thus increasing their reactivity as acceptors for peptidyl transferase.
  Evidence for the pathway: by sequence model
